SDR42E2 (Homo sapiens): relations recorded in Comparative Toxicogenomics Database

SDR42E2 is affected by 2-palmitoylglycerol [PMID 37199045]; beauvericin [PMID 32407736]; enniatin [PMID 32407736]; rotenone [PMID 29331484].